MNXR199260: very-long-chain-acyl-[acyl-carrier protein]:malonyl-[acyl-carrier protein] C-acyltransferase (decarboxylating)

Reaction: CO2 + Very-long-chain 3-oxoacyl-[acyl-carrier protein] + Acyl-carrier protein = Very-long-chain acyl-[acyl-carrier protein] + carboxyacetyl-[acyl-carrier protein]
Not balanced or not checked.
EC numbers: 2.3.1.293 (meromycolic acid 3-oxoacyl-(acyl carrier protein) synthase I)

The same reaction in each source database:
- KEGG R13262 (very-long-chain-acyl-[acyl-carrier protein]:malonyl-[acyl-carrier protein] C-acyltransferase (decarboxylating)): Very-long-chain acyl-[acyl-carrier protein] + Malonyl-[acyl-carrier protein] <=> Very-long-chain 3-oxoacyl-[acyl-carrier protein] + CO2 + Acyl-carrier protein
